DEFA4: innate immunity interactions
Curated in InnateDB. Organism: Homo sapiens.

DEFA4 physically interacts with DEFA4 (physical interaction). x-ray crystallography, PMID 17088326